Reaction: UDP + a (Z)-S-glucosyl-N-hydroxy-omega-(methylsulfanyl)alkimidothioate = UDP-alpha-D-glucose + a (Z)-omega-(methylsulfanyl)alkyl-thiohydroximate
Not balanced or not checked.

The same reaction in each source database:
- MetaCyc: UDP-alpha-D-glucose + a (Z)-omega-(methylsulfanyl)alkyl-thiohydroximate => a (Z)-S-glucosyl-N-hydroxy-omega-(methylsulfanyl)alkimidothioate + UDP + H+
- ModelSEED: UDP-glucose + H+ + n-methylthioalkylhydroximate = UDP + Desulfoaliphaticglucosinolates

Names: N-hydroxythioamide S-beta-glucosyltransferase
EC numbers: 2.4.1.195 (N-hydroxythioamide S-beta-glucosyltransferase)
Source identifiers: MetaCyc RXN-18178, ModelSEED rxn47851
MetaNetX MNXR144005
